Calcineurin complex variant 1
Organism: Saccharomyces cerevisiae S288C
Complex Portal accession: CPX-588
Also called: calcineurin; phosphatase 2B; protein phosphatase-2B; serine/threonine-protein phosphatase 2B; PP2B; protein phosphatase 3; PP3; PP2B1-CANB complex
Assembly: Heterodimer

A Ca2+/calmodulin-regulated Ser/Thr protein phosphatase, highly conserved through evolution and a critical component of Ca2+-regulated signaling in a wide range of unicellular and multicellular eukaryotes. Calcineurin is a heterodimer containing a catalytic (A) subunit complexed with an essential regulatory (B) subunit. Calcineurin function requires interaction of both subunits. The catalytic subunit contains an active site dinuclear metal center. The regulatory subunit is tightly associated, myristoylated and binds Ca2+ via four Ca2+-binding EF-hand motifs. Two redundant genes, CNA1 and CNA2, encode the catalytic subunit and their expression is regulated in a cell cycle-dependent manner. In the yeast, Ca2+ signaling mediated by calcineurin, is required for survival during environmental stress. One role of the phosphatase under these conditions is to activate gene expression through its regulation of the CRZ1 (P53968) transcription factor. Calcineurin controls many other physiological processes in yeast, including cell cycle progression, cation homeostasis, morphogenesis, establishment of cell polarity and regulation of cell wall biosynthesis. Cells deficient for calcineurin are unable to survive pheromone-induced G1 arrest. When mobilization of internal calcium stores occurs, the catalytic subunit is bound by Ca2+-calmodulin and the active site is freed by displacement of the autoinhibitory domain.

Properties: CNA1 and CNA2 are translated into proteins with predicted molecular masses of 63 and 68 kDa.

Gene Ontology: calmodulin-dependent protein phosphatase activity (GO:0033192); calmodulin binding (GO:0005516); calcium ion binding (GO:0005509); calcineurin complex (GO:0005955); cellular ion homeostasis (GO:0006873); regulation of cell morphogenesis (GO:0022604); positive regulation of transcription, DNA-templated (GO:0045893)

Components:
1. iron(3+) (CHEBI:29034), 1 copy
2. zinc(2+) (CHEBI:29105), 1 copy
3. CNA1 (Serine/threonine-protein phosphatase 2B catalytic subunit A1, UniProt P23287), 1 copy
4. CNB1 (Calcineurin subunit B, UniProt P25296), 1 copy

EC: 3.1.3.16
Rhea reactions: RHEA:20629
Evidence: physical interaction evidence used in manual assertion (ECO:0000353); intact:EBI-7972965
References: PMID 12725927, PMID 11015619, PMID 12325122, PMID 14623300